Organism: Mesorhizobium loti MAFF303099
Source: RegPrecise 3
Regulator type: RNA regulatory element
Size: 1 genes in 1 operons
Method: comparative genomics reconstruction; positions are relative to the first gene's start codon

Regulated operons:
- trpEG. Element: CCATTTGGTGGTGGG... at -135 (score 19.3). Genes: trpEG (mlr2774): Anthranilate synthase, aminase component (EC 4.1.3.27) / Anthranilate synthase, amidotransferase component (EC 4.1.3.27) @ Para-aminobenzoate synthase, amidotransferase component (EC 2.6.1.85) # TrpAa/TrpAb@PabAb.

Regulon: Trp_leader regulon
Biological process: Tryptophan biosynthesis
Regulator family: RF00513
Regulog: Trp_leader - Rhizobiales
